CCZ1B (Homo sapiens): relations recorded in Comparative Toxicogenomics Database
This database curates links between chemicals and genes. Its gene-to-gene pairs are inferred by rule, often only because both genes are linked to the same chemical, so the cited papers may not show a direct effect.

CCZ1B has its expression controlled by NOG [PMID 27188386].
CCZ1B is affected by acrolein [PMID 32699268]; alpha-pinene [PMID 32699268]; dorsomorphin [PMID 27188386]; doxorubicin [PMID 29803840]; hydralazine [PMID 17183730]; methylmercury chloride [PMID 28001369]; ozone [PMID 32699268]; temozolomide [PMID 31758290]; thimerosal [PMID 27188386]; valproic acid [PMID 17183730, 24383497, 26272509, 27188386]; volatile organic compound [PMID 32699268].